Subunit: MTNR1A
Organism: Homo sapiens

Complexes listed under this subunit:
1. MTNR1A homodimer complex: MTNR1A [CORUM; PMID 15266022]
2. MTNR1A-MTNR1B complex: MTNR1A, MTNR1B [CORUM, Compleat; PMID 15266022, 20859254]